Schematic of the molecular mechanism underlying UA anticancer activity in NSCLC cells
Inhibitory Effect and Mechanism of Ursolic Acid on Cisplatin-Induced Resistance and Stemness in Human Lung Cancer A549 Cells. Luxin Fan, et al. Evid Based Complement Alternat Med. 2023;2023(NA). PMC10121351, F8

A schematic of the molecular mechanism underlying UA anticancer activity in NSCLC cells. UA treatment inhibited the EGFR/JAK2/STAT3 signaling pathway, leading to the diminishment of Sox-2, Oct-4, ABCG2, CD133, and C-Myc.

Automatic matches of the figure's words to Homo sapiens gene names (unchecked): JAK2, STAT3, EGFR, EGF, SOX2, ABCG2
